A KEGG ortholog group

[Diseases]
* Geleophysic dysplasia (H00900)

[Functional classification]
* KEGG Orthology (KO) > Brite Hierarchies > Protein families: signaling and cellular processes > Domain-containing proteins not elsewhere classified
* Domain-containing proteins not elsewhere classified > Thrombospondin domain-containing proteins > ADAMTS-like proteins

The ortholog described above: ADAMTS-like protein 2
KEGG ortholog K24430
Symbol: ADAMTSL2

[Genes in model organisms]
* Homo sapiens (human): ADAMTSL2
* Mus musculus (house mouse): Adamtsl2
* Rattus norvegicus (rat): Adamtsl2
* Danio rerio (zebrafish): ttc16, si:ch211-267e7.3

[Cross-references]
* GO: 0050436

[References]
* Le Goff C et al. ADAMTSL2 mutations in geleophysic dysplasia demonstrate a role for ADAMTS-like proteins in TGF-beta bioavailability regulation. Nat Genet 40:1119-23 (2008) doi:10.1038/ng.199
